Organism: Mus musculus
Source: miRTarBase
Content: experimentally tested microRNA to target interactions; genes are those of the organism named

Weak evidence from HITS-CLIP, PMID 21258322 (24):
- Prr5l (proline rich 5 like)
- Nop9 (NOP9 nucleolar protein)
- Loxl2 (lysyl oxidase-like 2)
- Irak1 (interleukin-1 receptor-associated kinase 1)
- Ogdh (oxoglutarate (alpha-ketoglutarate) dehydrogenase (lipoamide))
- Cxcr2 (C-X-C motif chemokine receptor 2)
- Asap2 (ArfGAP with SH3 domain, ankyrin repeat and PH domain 2)
- Wars2 (tryptophanyl tRNA synthetase 2 (mitochondrial))
- Aoc2 (amine oxidase copper containing 2)
- Ociad2 (OCIA domain containing 2)
- Prpf18 (pre-mRNA processing factor 18)
- Washc4 (WASH complex subunit 4)
- Thap12 (THAP domain containing 12)
- Naip2 (NLR family, apoptosis inhibitory protein 2)
- Mrpl11 (mitochondrial ribosomal protein L11)
- Dph5 (diphthamide biosynthesis 5)
- Tapbpl (TAP binding protein-like)
- Trim43b (tripartite motif-containing 43B)
- Mpv17 (MpV17 mitochondrial inner membrane protein)
- Spc24 (SPC24, NDC80 kinetochore complex component, homolog (S. cerevisiae))
- Zfp12 (zinc finger protein 12)
- Btrc (beta-transducin repeat containing protein)
- Tmem69 (transmembrane protein 69)
- Polr3k (polymerase (RNA) III (DNA directed) polypeptide K)

Weak evidence from HITS-CLIP, PMID 23142080 (4):
Creb5 Eny2 Fam81a Tnfrsf11a

Weak evidence from HITS-CLIP, PMID 23597149 (4):
- Oas3 (2'-5' oligoadenylate synthetase 3)
- Zscan29 (zinc finger SCAN domains 29)
- Zdhhc3 (zinc finger, DHHC domain containing 3)
- Rab11fip1 (RAB11 family interacting protein 1 (class I))

Weak evidence from HITS-CLIP, PMID 25083871 (7):
Ehbp1l1 Pbld1 Spesp1 Rpl7l1 Cnnm3 Neurod6 Lrrc4b

microRNA: mmu-miR-466g
